Ortholog: ribose transport system substrate-binding protein
KEGG ortholog K10439
Symbol: rbsB

## Pathways
  ABC transporters (map02010)
  Bacterial chemotaxis (map02030)

## Functional classification
  KEGG Orthology (KO) > Brite Hierarchies > Protein families: signaling and cellular processes > Transporters
  Transporters > ABC transporters, prokaryotic type > Saccharide, polyol, and lipid transporters > Ribose transporter

## Genes in model organisms
  Escherichia coli K-12 MG1655: rbsB
  Bacillus subtilis subsp. subtilis 168: rbsB
  Pseudomonas aeruginosa PAO1: rbsB

## Cross-references
  COG: COG1879
  TC: 3.A.1.2

## References
  Woodson K and Devine KM. Analysis of a ribose transport operon from Bacillus subtilis. Microbiology 140 ( Pt 8):1829-38 (1994) PMID:7921236
  Bell AW et al. The nucleotide sequences of the rbsD, rbsA, and rbsC genes of Escherichia coli K12. J Biol Chem 261:7652-8 (1986) PMID:3011793
  Stewart JB and Hermodson MA. Topology of RbsC, the membrane component of the Escherichia coli ribose transporter. J Bacteriol 185:5234-9 (2003) doi:10.1128/JB.185.17.5234-5239.2003
